1-(5Z,8Z,11Z,14Z-eicosatetraenoyl)-sn-glycerol (cpd39842) in ModelSEED biochemistry

formula C23H38O4, charge 0; SMILES CCCCC/C=C\C/C=C\C/C=C\C/C=C\CCCC(=O)OC[C@@H](O)CO; InChIKey DCPCOKIYJYGMDN-HUDVFFLJSA-N

Synonyms: (2S)-2,3-dihydroxypropyl (5Z,8Z,11Z,14Z)-icosa-5,8,11,14-tetraenoate; (S)-glyceryl 1-arachidonate

ChEBI 34071

Formed in:
- H2O + 1-(5Z,8Z,11Z,14Z-eicosatetraenoyl)-sn-glycero-3-phosphocholine => H+ + Phosphocholine + 1-(5Z,8Z,11Z,14Z-eicosatetraenoyl)-sn-glycerol (rxn51294)
- H2O + 1-(5Z,8Z,11Z,14Z-eicosatetraenoyl)-sn-glycero-3-phosphate => Phosphate + 1-(5Z,8Z,11Z,14Z-eicosatetraenoyl)-sn-glycerol (rxn53535)
Consumed in:
- ATP + 1-(5Z,8Z,11Z,14Z-eicosatetraenoyl)-sn-glycerol <=> ADP + H+ + 1-(5Z,8Z,11Z,14Z-eicosatetraenoyl)-sn-glycero-3-phosphate (rxn51707)